Signaling pathways and mechanisms regulated by AGEs
The AGE–RAGE Pathway in Endometriosis: A Focused Mechanistic Review and Structured Evidence Map. Canio Martinelli, et al. Int J Mol Sci. 2026 Feb;27(3). PMC12898717, F3

The signaling pathways and mechanisms regulated by AGEs. AGEs influence cellular function by modulating integrins or AGE receptors, including RAGE, OST-48, 80 K-H, galectin-3, SR-A, SR-BI, and LOX-1. AGEs disrupt integrin function by increasing matrix rigidity and altering ECM composition, promoting YAP-TAZ signaling pathway activation. AGE interaction with RAGE activates signaling pathways, including NF-κB, TGF-β, Jak-STAT, and PI3K-Akt, which facilitate inflammation, apoptosis, autophagy, angiogenesis, and ROS production via NADPH oxidase. The AGE receptor components (OST-48/AGE-R1, 80 K-H/AGE-R2, and galectin-3/AGE-R3) facilitates AGE degradation through endocytosis and reduces inflammation by activating SIRT1. The class A scavenger receptor (SR-A), upon activation by AGEs, initiates intracellular signaling pathways, including protein kinase C (PKC) or MAP kinase (MEK), resulting in gene transcription and the release of inflammatory cytokines. AGEs also activate the LOX-1 receptor (lectin-like oxidized low-density lipoprotein receptor 1), inducing inflammation via the MAPK-ERK-regulated pathway and oxidative stress via NADPH oxidase activation. AGEs activate SR-BI and CD36 receptor, leading to oxidative stress through SRC-PKC-NOS pathway. FEEL-1 (fasciclin, EGF-like, laminin-type EGF-like, and link domain-containing scavenger receptor-1) is implicated in AGE degradation via endocytosis

Automatic matches of the figure's words to Homo sapiens gene names (unchecked): RHOA, MST1, LATS2, LATS1, ADAM10, LOX, CD36, SIRT1, STAT3
